Analysis of Signal Transduction Pathways Downstream M2 Receptor Activation: Effects on Schwann Cell Migration and Morphology
Analysis of Signal Transduction Pathways Downstream M2 Receptor Activation: Effects on Schwann Cell Migration and Morphology. Elisabetta Botticelli, et al. Life (Basel). 2022 Feb;12(2):211. PMC8875146, F4

Schematic representation of signaling pathways downstream the M2 muscarinic receptor activation modulating SC proliferation/differentiation. In addition to the canonical pathway mediated by Gαi, M2 receptors may modulate the PI3K/Akt pathway via β1-arrestin or/and βγ-subunits of Gi-proteins, causing downregulation of mTORC1 pathway activity. This complex regulation mediated by M2 receptor activation may explain the decreased SC proliferation and the upregulation of the differentiation factors. β1-arrestin downregulation may also contribute to the modulation of the SC morphological changes, influencing the cofilin phosphorylation and actin de-polymerization with possible consequence on SC migration.
